Zfpm1: innate immunity interactions
Curated in InnateDB. Organism: Mus musculus.

- Cpa3 interacts with Zfpm1 (physical association; Cpa3 dna). chromatin immunoprecipitation assay, stem cell, embryonic stem cell line, PMID 20065294
- Ms4a2 interacts with Zfpm1 (physical association; Ms4a2 dna). chromatin immunoprecipitation assay, stem cell, embryonic stem cell line, PMID 20065294
- Tal1 interacts with Zfpm1 (physical association; Zfpm1 dna). chromatin immunoprecipitation assay, hematopoietic progenitor cell, hematopoietic cell line, PMID 19346495